MNXR161890: Phospholipid: diacylglycerol acyltransferase (16:0/20:5(5Z,8Z,11Z,14Z,17Z)/20:4(5Z,8Z,11Z,14Z))

Reaction: 1,2-Diacyl-sn-glycerol(16:0/20:5(5Z,8Z,11Z,14Z,17Z)) + Phosphatidylcholine(20:5(5Z,8Z,11Z,14Z,17Z)/20:4(5Z,8Z,11Z,14Z)) = 1-20:5(5Z,8Z,11Z,14Z,17Z)-2-lysophosphatidylcholine + Triacylglycerol (16:0/20:5(5Z,8Z,11Z,14Z,17Z)/20:4(5Z,8Z,11Z,14Z))
Not balanced or not checked.
Compounds:
- 1,2-Diacyl-sn-glycerol(16:0/20:5(5Z,8Z,11Z,14Z,17Z)) (MNXM1091517; biggM:12dgr160205n3)
- Phosphatidylcholine(20:5(5Z,8Z,11Z,14Z,17Z)/20:4(5Z,8Z,11Z,14Z)) (MNXM1093805; biggM:pc205n3204n6)
- 1-20:5(5Z,8Z,11Z,14Z,17Z)-2-lysophosphatidylcholine (MNXM1091654; biggM:1agpc205)
- Triacylglycerol (16:0/20:5(5Z,8Z,11Z,14Z,17Z)/20:4(5Z,8Z,11Z,14Z)) (MNXM1094183; biggM:tag160205n3204n6)

The same reaction in each source database:
- BiGG PLDAGAT_PALM_EPA_ARA_PC_7_c (Phospholipid: diacylglycerol acyltransferase (16:0/20:5(5Z,8Z,11Z,14Z,17Z)/20:4(5Z,8Z,11Z,14Z))): 1-20:5(5Z,8Z,11Z,14Z,17Z)-2-lysophosphatidylcholine + Triacylglycerol (16:0/20:5(5Z,8Z,11Z,14Z,17Z)/20:4(5Z,8Z,11Z,14Z)) = 1,2-Diacyl-sn-glycerol(16:0/20:5(5Z,8Z,11Z,14Z,17Z)) + Phosphatidylcholine(20:5(5Z,8Z,11Z,14Z,17Z)/20:4(5Z,8Z,11Z,14Z))
